Organism: Aeromonas salmonicida (strain A449)

Sub-pathway: NH(3) and pyruvate from D-alanine
Step 1 of 1: D-amino acid dehydrogenase, gene dadA (ASA_2333), UniProt A4SNB0, EC 1.4.99.-
  a D-alpha-amino acid + A + H2O = a 2-oxocarboxylate + AH2 + NH4(+) [RHEA:18125]
  Cofactors: FAD

Pathway: D-alanine degradation (amino-acid degradation) in Aeromonas salmonicida (strain A449).
